Reaction: 2 octanoyl-CoA (MNXM1093479) + H2O (WATER) = H(+) (MNXM1) + 2 CoA (MNXM727276) + (2R)-2-hexyl-3-oxodecanoate (MNXM818411)
Mass and charge balanced.
Compounds:
- octanoyl-CoA (MNXM1093479; chebi:57386), C29H46N7O17P3S, charge -4, SMILES CCCCCCCC(=O)SCCNC(=O)CCNC(=O)[C@H](O)C(C)(C)COP(=O)([O-])OP(=O)([O-])OC[C@H]1O[C@@H](N2C=NC3=C2N=CN=C3N)[C@H](O)[C@@H]1OP(=O)([O-])[O-]
- H2O (WATER; mnx:WATER), H2O, charge 0, SMILES [H]O[H]
- H(+) (MNXM1; mnx:PROTON), H, charge 1, SMILES [H+]
- CoA (MNXM727276; chebi:57287), C21H32N7O16P3S, charge -4, SMILES CC(C)(COP(=O)([O-])OP(=O)([O-])OC[C@H]1O[C@@H](N2C=NC3=C2N=CN=C3N)[C@H](O)[C@@H]1OP(=O)([O-])[O-])[C@@H](O)C(=O)NCCC(=O)NCCS
- (2R)-2-hexyl-3-oxodecanoate (MNXM818411; metacycM:CPD-19861), C16H29O3, charge -1, SMILES CCCCCCCC(=O)[C@@H](CCCCCC)C(=O)[O-]

The same reaction in each source database:
- MetaCyc: 2 octanoyl-CoA + H2O => (2R)-2-hexyl-3-oxodecanoate + 2 coenzyme A + H+
- ModelSEED: H2O + 2 Octanoyl-CoA = 2 CoA + H+ + (2R)-2-hexyl-3-oxodecanoate

Names: acyl-CoA:acyl-CoA alkyltransferase
EC numbers: 2.3.3.20 (acyl-CoA:acyl-CoA alkyltransferase)
Source identifiers: MetaCyc RXN-18568, ModelSEED rxn47535
MetaNetX MNXR187495
